Reaction: NADH (MNXM10) + 2 a reduced cytochrome cL (MNXM726780) = 2 a siderophore-bound Fe(II) (MNXM147434) + NAD(+) (MNXM8)
Not balanced or not checked.
Compounds:
- NADH (MNXM10; chebi:57945), C21H27N7O14P2, charge -2, SMILES NC(=O)C1=CN([C@@H]2O[C@H](COP(=O)([O-])OP(=O)([O-])OC[C@H]3O[C@@H](N4C=NC5=C4N=CN=C5N)[C@H](O)[C@@H]3O)[C@@H](O)[C@H]2O)C=CC1
- a reduced cytochrome cL (MNXM726780; metacycM:Cytochromes-CL-Red), H3Fe*, charge 2, SMILES [H][*]([H])([H])[Fe+2]
- a siderophore-bound Fe(II) (MNXM147434; metacycM:Fe2-siderophores), H3Fe*, charge 1, SMILES [H][*]([H])([H])[Fe+]
- NAD(+) (MNXM8; chebi:57540), C21H26N7O14P2, charge -1, SMILES NC(=O)C1=CC=C[N+]([C@@H]2O[C@H](COP(=O)([O-])OP(=O)([O-])OC[C@H]3O[C@@H](N4C=NC5=C4N=CN=C5N)[C@H](O)[C@@H]3O)[C@@H](O)[C@H]2O)=C1

The same reaction in each source database:
- MetaCyc: 2 a siderophore-bound Fe(II) + NAD+ + H+ <= 2 a siderophore-bound Fe(III) + NADH
- ModelSEED: NAD + H+ + 2 Fe2-siderophores = NADH + 2 Cytochromes-CL-Red

Names: ferric-chelate reductase (NADH)
EC numbers: 1.16.1.7 (ferric-chelate reductase (NADH))
Source identifiers: MetaCyc FERRIC-CHELATE-REDUCTASE-RXN, ModelSEED rxn42630
MetaNetX MNXR115875
